Nicotinate and nicotinamide metabolism in Komagataella pastoris
Subsystem of Irani2015 - Genome-scale metabolic model of P.pastoris N-glycosylation (BioModels BIOMD0000001096), a genome-scale metabolic model of Komagataella pastoris. It holds 25 reactions and 10 genes.

reaction | equation | compartment | EC | gene rule | PMID
L-aspartate:oxygen oxidoreductase | Oxygen_O2 + L-Aspartate_C4H7NO4 → H2O2_H2O2 + Iminoaspartate_C4H5NO4 | cytosol | - | PAS_chr3_0406 | -
glycerone phosphate:iminosuccinate alkyltransferase (cyclizing) | Glycerone phosphate_C3H7O6P + Iminoaspartate_C4H5NO4 → 2 H2O_H2O + Orthophosphate_H3O4P + Pyridine-2,3-dicarboxylate_C7H5NO4 | cytosol | - | - | -
Nicotinate-nucleotide:pyrophosphate phosphoribosyltransferase | 5-Phospho-alpha-D-ribose 1-diphosphate_C5H13O14P3 + Pyridine-2,3-dicarboxylate_C7H5NO4 → Diphosphate_H4O7P2 + CO2_CO2 + Nicotinate D-ribonucleotide_C11H14NO9P | cytosol | - | PAS_chr3_0915 | -
ATP:nicotinamide-nucleotide adenylyltransferase | ATP_C10H16N5O13P3 + Nicotinate D-ribonucleotide_C11H14NO9P → Diphosphate_H4O7P2 + Deamino-NAD+_C21H26N6O15P2 | cytosol | - | PAS_chr1-4_0181 | -
Deamido-NAD+:L-glutamine amido-ligase (AMP-forming) | ATP_C10H16N5O13P3 + H2O_H2O + L-Glutamine_C5H10N2O3 + Deamino-NAD+_C21H26N6O15P2 → NAD+_C21H27N7O14P2 + Diphosphate_H4O7P2 + AMP_C10H14N5O7P + L-Glutamate_C5H9NO4 | cytosol | - | PAS_chr4_0233 | -
ATP:NAD+ 2'-phosphotransferase | ATP_C10H16N5O13P3 + NAD+_C21H27N7O14P2 → ADP_C10H15N5O10P2 + NADP+_C21H28N7O17P3 | cytosol | - | PAS_chr4_0912 | -
NADP+ 2'-phosphohydrolase | H2O_H2O + NADP+_C21H28N7O17P3 → Orthophosphate_H3O4P + NAD+_C21H27N7O14P2 | cytosol | - | - | -
NAD+ glycohydrolase | H2O_H2O + NAD+_C21H27N7O14P2 ⇌ ADP-ribose_C15H23N5O14P2 + Nicotinamide_C6H6N2O | cytosol | - | - | -
Nicotinamide amidohydrolase | H2O_H2O + Nicotinamide_C6H6N2O ⇌ NH3_H3N + Nicotinate_C6H5NO2 | cytosol | - | PAS_chr3_0361 | -
Nicotinate D-ribonucleoside:orthophosphate ribosyltransferase | Orthophosphate_H3O4P + Nicotinate D-ribonucleoside_C11H14NO6 ⇌ H+_H + alpha-D-Ribose 1-phosphate_C5H11O8P + Nicotinate_C6H5NO2 | cytosol | - | PAS_chr1-1_0132 | -
Nicotinate D-ribonucleotide:diphosphate phosphoribosyltransferase | 5-Phospho-alpha-D-ribose 1-diphosphate_C5H13O14P3 + Nicotinate_C6H5NO2 → Diphosphate_H4O7P2 + Nicotinate D-ribonucleotide_C11H14NO9P | cytosol | - | PAS_chr2-1_0221 | -
NAD+ phosphohydrolase | H2O_H2O + NAD+_C21H27N7O14P2 → AMP_C10H14N5O7P + Nicotinamide D-ribonucleotide_C11H15N2O8P | cytosol | - | PAS_chr1-1_0395 | -
ATP:nicotinamide-nucleotide adenylyltransferase | ATP_C10H16N5O13P3 + Nicotinamide D-ribonucleotide_C11H15N2O8P → NAD+_C21H27N7O14P2 + Diphosphate_H4O7P2 | cytosol | - | PAS_chr1-4_0181 | -
Transferring phosphorus-containing groups | ATP_C10H16N5O13P3 + Nicotinate D-ribonucleoside_C11H14NO6 → ADP_C10H15N5O10P2 + Nicotinate D-ribonucleotide_C11H14NO9P | cytosol | - | PAS_chr4_0912 | -
Transferring phosphorus-containing groups | ATP_C10H16N5O13P3 + Nicotinate D-ribonucleoside_C11H14NO6 → ADP_C10H15N5O10P2 + Nicotinate D-ribonucleotide_C11H14NO9P | mitochondrion | - | - | -
ATP:nicotinamide-nucleotide adenylyltransferase | ATP_C10H16N5O13P3 + Nicotinate D-ribonucleotide_C11H14NO9P → Diphosphate_H4O7P2 + Deamino-NAD+_C21H26N6O15P2 | mitochondrion | - | - | -
Deamido-NAD+:L-glutamine amido-ligase (AMP-forming) | ATP_C10H16N5O13P3 + H2O_H2O + L-Glutamine_C5H10N2O3 + Deamino-NAD+_C21H26N6O15P2 → NAD+_C21H27N7O14P2 + Diphosphate_H4O7P2 + L-Glutamate_C5H9NO4 + AMP_C10H14N5O7P | mitochondrion | - | - | -
ATP:NAD+ 2'-phosphotransferase | NAD+_C21H27N7O14P2 + ATP_C10H16N5O13P3 → ADP_C10H15N5O10P2 + NADP+_C21H28N7O17P3 | mitochondrion | - | - | -
NAD+ phosphohydrolase | NAD+_C21H27N7O14P2 + H2O_H2O → AMP_C10H14N5O7P + Nicotinamide D-ribonucleotide_C11H15N2O8P | mitochondrion | - | - | -
ATP:nicotinamide-nucleotide adenylyltransferase | ATP_C10H16N5O13P3 + Nicotinamide D-ribonucleotide_C11H15N2O8P → NAD+_C21H27N7O14P2 + Diphosphate_H4O7P2 | mitochondrion | - | - | -
Transferases | ATP_C10H16N5O13P3 + Nicotinate D-ribonucleoside_C11H14NO6 → ADP_C10H15N5O10P2 + Nicotinate D-ribonucleotide_C11H14NO9P | cytosol | - | PAS_chr4_0912 | -
Transferases | ATP_C10H16N5O13P3 + Nicotinate D-ribonucleoside_C11H14NO6 → ADP_C10H15N5O10P2 + Nicotinate D-ribonucleotide_C11H14NO9P | mitochondrion | - | - | -
ATP:NADH 2'-phosphotransferase | NADH_C21H29N7O14P2 + ATP_C10H16N5O13P3 → ADP_C10H15N5O10P2 + NADPH_C21H30N7O17P3 | mitochondrion | - | PAS_chr1-4_0124 | -
Nicotinamide amidohydrolase | H2O_H2O + Nicotinamide_C6H6N2O ⇌ NH3_H3N + Nicotinate_C6H5NO2 | mitochondrion | - | PAS_chr3_0361 | -
Nicotinate D-ribonucleotide:diphosphate phosphoribosyltransferase | Nicotinate_C6H5NO2 + 5-Phospho-alpha-D-ribose 1-diphosphate_C5H13O14P3 → Diphosphate_H4O7P2 + Nicotinate D-ribonucleotide_C11H14NO9P | mitochondrion | - | - | -

Genes: PAS_chr3_0406, PAS_chr1-1_0132, PAS_chr2-1_0221, PAS_chr3_0915, PAS_chr4_0912, PAS_chr1-4_0124, PAS_chr1-4_0181, PAS_chr3_0361, PAS_chr1-1_0395, PAS_chr4_0233